GTF2H3 (general transcription factor IIH, polypeptide 3, 34kDa)
Signalling relations curated in SPIKE. Organism: Homo sapiens.

- Member of: SSL2-TFIIH (complex); TFIIH (complex)